A KEGG ortholog group

[Reactions catalysed]
  Ubiquinone + NADH + H+ + 4 H+ <=> Ubiquinol + NAD+ + 4 H+ (R11945)

[Pathways]
  Oxidative phosphorylation (map00190)
  Metabolic pathways (map01100)

[Functional classification]
  Enzymes > 1. Oxidoreductases > 1.6  Acting on NADH or NADPH > 1.6.5  With a quinone or similar compound as acceptor > 1.6.5.3  NADH:ubiquinone reductase (H+-translocating)

This ortholog is bidirectional [NiFe] hydrogenase diaphorase subunit.
KEGG ortholog K05586
Symbol: hoxE
EC: 7.1.1.2

[Genes in model organisms]
  Synechocystis sp. PCC 6803: sll1220

[Cross-references]
  COG:
  GO:
